# LAIR1
Organism: Homo sapiens
Protein name: Leukocyte-associated immunoglobulin-like receptor 1

Ligands in cell-cell communication lists:
- LILRB4 (Leukocyte immunoglobulin-like receptor subfamily B member 4): listed by CellPhoneDB (via LIANA), Cellinker (via LIANA), LIANA consensus, LRdb, NicheNet v2, connectomeDB2020; plasma membrane ligand; PMID 19283782
- SFTPD (Pulmonary surfactant-associated protein D): listed by ConnectomeDB2025, ICELLNET v2, LIANA consensus, NicheNet v2, connectomeDB2020; secreted ligand; PMID 24585933
- COL10A1 (Collagen alpha-1(X) chain): listed by Cellinker (via LIANA), NicheNet v2
- COL1A1 (Collagen alpha-1(I) chain): listed by Cellinker (via LIANA), ConnectomeDB2025; PMID 16754721
- COL3A1 (Collagen alpha-1(III) chain): listed by Cellinker (via LIANA), ConnectomeDB2025; PMID 16754721
- COL5A1 (Collagen alpha-1(V) chain): listed by Cellinker (via LIANA), NicheNet v2
- COL5A2 (Collagen alpha-2(V) chain): listed by Cellinker (via LIANA), NicheNet v2
- ADIPOQ (Adiponectin): listed by ConnectomeDB2025; PMID 34403808
- ANGPTL1 (Angiopoietin-related protein 1): listed by ConnectomeDB2025; PMID 22660330
- ANGPTL7 (Angiopoietin-related protein 7): listed by ConnectomeDB2025; PMID 22660330
- C1QA (Complement C1q subcomponent subunit A): listed by ConnectomeDB2025; PMID 28325905
- C1QB (Complement C1q subcomponent subunit B): listed by ConnectomeDB2025; PMID 28325905
- C1QC (Complement C1q subcomponent subunit C): listed by ConnectomeDB2025; PMID 28325905
- COL17A1 (Collagen alpha-1(XVII) chain): listed by ConnectomeDB2025; PMID 16754721
- COL1A2 (Collagen alpha-2(I) chain): listed by Cellinker (via LIANA)
- COL2A1 (Collagen alpha-1(II) chain): listed by Cellinker (via LIANA)
- COLEC12 (Collectin-12): listed by ConnectomeDB2025; PMID 34260887
- FGFR4 (Fibroblast growth factor receptor 4): listed by Cellinker (via LIANA)
- LAIR1 (Leukocyte-associated immunoglobulin-like receptor 1): listed by ICELLNET v2; PMID 35922511